Regulator: RHOXF2 (Rhox homeobox family member 2)
Species: Homo sapiens
Database: CollecTRI2
Regulator class: DNA-binding transcription factor
Content: signed links from curated resources and from text mining of abstracts (ExTRI2); counts in brackets are statements of an increase or a decrease

Repressed targets (1):
- UNC5C (unc-5 netrin receptor C): ExTRI2; PMID 18077458
